Left side:
- a medium-chain 2,3-saturated fatty acyl-CoA [medium-chain 3-substituted propanoyl-CoA(4−)]: CHEBI:83723; formula C24H35N7O17P3SR, charge -4; SMILES *CCC(=O)SCCNC(=O)CCNC(=O)[C@H](O)C(C)(C)COP(=O)([O-])OP(=O)([O-])OC[C@H]1O[C@@H](n2cnc3c(N)ncnc32)[C@H](O)[C@@H]1OP(=O)([O-])[O-]
- O2 [dioxygen]: CHEBI:15379; formula O2, charge 0; SMILES O=O
Right side:
- a medium-chain (2E)-enoyl-CoA [medium-chain 2,3-trans-enoyl CoA(4−)]: CHEBI:83726; formula C24H33N7O17P3SR, charge -4; SMILES */C=C/C(=O)SCCNC(=O)CCNC(=O)[C@H](O)C(C)(C)COP(=O)([O-])OP(=O)([O-])OC[C@H]1O[C@@H](n2cnc3c(N)ncnc32)[C@H](O)[C@@H]1OP(=O)([O-])[O-]
- H2O2 [hydrogen peroxide]: CHEBI:16240; formula H2O2, charge 0; SMILES OO
Reaction SMILES (left to right): *CCC(=O)SCCNC(=O)CCNC(=O)[C@H](O)C(C)(C)COP(=O)([O-])OP(=O)([O-])OC[C@H]1O[C@@H](N2C=NC3=C2N=CN=C3N)[C@H](O)[C@@H]1OP(=O)([O-])[O-].O=O>>*/C=C/C(=O)SCCNC(=O)CCNC(=O)[C@H](O)C(C)(C)COP(=O)([O-])OP(=O)([O-])OC[C@H]1O[C@@H](N2C=NC3=C2N=CN=C3N)[C@H](O)[C@@H]1OP(=O)([O-])[O-].[H]OO[H]
Status: approved, chemically balanced.

Enzymes curated in Swiss-Prot (7 proteins, 7 organisms):
- Homo sapiens (Human): ACOX1, Peroxisomal acyl-coenzyme A oxidase 1 (Q15067; physiological direction left-to-right; experimental; PMID:17458872, PMID:17603022)
- Rattus norvegicus (Rat): Acox1, Peroxisomal acyl-coenzyme A oxidase 1 (P07872; physiological direction left-to-right; experimental; PMID:7503725)
- Bos taurus (Bovine): ACOX1, Peroxisomal acyl-coenzyme A oxidase 1 (Q3SZP5; physiological direction left-to-right; by similarity)
- Cavia porcellus (Guinea pig): ACOX1, Peroxisomal acyl-coenzyme A oxidase 1 (Q9Z1N0; physiological direction left-to-right; by similarity)
- Mus musculus (Mouse): Acox1, Peroxisomal acyl-coenzyme A oxidase 1 (Q9R0H0; physiological direction left-to-right; by similarity)
- Phascolarctos cinereus (Koala): ACOX1, Peroxisomal acyl-coenzyme A oxidase 1 (Q8HYL8; physiological direction left-to-right; by similarity)
- Pongo abelii (Sumatran orangutan) (Pongo pygmaeus abelii): ACOX1, Peroxisomal acyl-coenzyme A oxidase 1 (Q5RC19; physiological direction left-to-right; by similarity)

These participants make up RHEA:78855: a medium-chain 2,3-saturated fatty acyl-CoA + O2 = a medium-chain (2E)-enoyl-CoA + H2O2
Gene Ontology function: GO:0120523 medium-chain fatty acyl-CoA oxidase activity
Comment: Parent reaction
Specific form of: a 2,3-saturated acyl-CoA + O2 = a (2E)-enoyl-CoA + H2O2 (RHEA:38959)
General form of 6 reaction(s):
- nonanoyl-CoA + O2 = (2E)-nonenoyl-CoA + H2O2 (RHEA:38987)
- dodecanoyl-CoA + O2 = (2E)-dodecenoyl-CoA + H2O2 (RHEA:40171)
- octanoyl-CoA + O2 = (2E)-octenoyl-CoA + H2O2 (RHEA:40175)
- decanoyl-CoA + O2 = (2E)-decenoyl-CoA + H2O2 (RHEA:40179)
- hexanoyl-CoA + O2 = (2E)-hexenoyl-CoA + H2O2 (RHEA:40311)
- heptanoyl-CoA + O2 = (2E)-heptenoyl-CoA + H2O2 (RHEA:66204)
